iCHOv1: LYSINE METABOLISM
Organism: Cricetulus griseus
27 reactions and 40 genes.

reaction | equation | compartment | EC | gene rule | PMID
AAPSAS | H2O + H+ + 2,3,4,5-Tetrahydropyridine-2-carboxylate <-> L 2 Aminoadipate 6 semialdehyde | cytosol | 1.4.1.18, 1.2.1.31 | - | -
L-aminoadipate-semialdehyde dehydrogenase (NADH) | L 2 Aminoadipate 6 semialdehyde + H2O + NAD+ <-> L 2 Aminoadipate + 2 H+ + NADH | cytosol | 1.2.1.31 | Aldh7a1 | -
L-2-aminoadipate shuttle (cytosol/mitochondria) | L 2 Aminoadipate [cytosol] + 2-Oxoglutarate [mitochondria] <-> L 2 Aminoadipate [mitochondria] + 2-Oxoglutarate [cytosol] | several | - | Slc25a21 | -
L-2-Aminoadipate:2-oxoglutarate aminotransferase Lysine biosynthesis / Lysine degradation EC:2.6.1.39 | L 2 Aminoadipate + 2-Oxoglutarate <-> 2 Oxoadipate + L-Glutamate | mitochondria | 2.6.1.39 | - | -
2-Oxoadipate:lipoamde 2-oxidoreductase(decarboxylating and acceptor-succinylating) (mitochondria) | 2 Oxoadipate + CoA + NAD+ -> CO2 + Glutaryl-CoA mitochondria + NADH | mitochondria | 1.2.1.52, 2.3.1.61, 1.8.1.4, 1.2.4.2 | (Ogdh and Dlst and Dld) or (Ogdhl and Dlst and Dld) or (Dhtkd1 and Dlst and Dld) | -
N6-(L-1,3-Dicarboxypropyl)-L-lysine:NAD+ oxidoreductase; N6-(L-1,3-Dicarboxypropyl)-L-lysine:NAD+ oxidoreductase (L-glutamate-forming) Lysine degradation EC:1.5.1.9 | H2O + NAD+ + L Saccharopine <-> L 2 Aminoadipate 6 semialdehyde + L-Glutamate + H+ + NADH | mitochondria | 1.5.1.9 | - | -
L-aminoadipate-semialdehyde dehydrogenase (NADH), mitochondrial | L 2 Aminoadipate 6 semialdehyde + H2O + NAD+ -> L 2 Aminoadipate + 2 H+ + NADH | mitochondria | 1.2.1.31 | Aldh7a1 | -
2 aminoadipate transaminase | 2 Oxoadipate + L-Glutamate <-> L 2 Aminoadipate + 2-Oxoglutarate | cytosol | 2.6.1.39 | LOC100771752 | -
4-Trimethylammoniobutanoate,2-oxoglutarate:oxygen oxidoreductase (3-hydroxylating) | 4-Trimethylammoniobutanoate + 2-Oxoglutarate + O2 -> CO2 + L-Carnitine + Succinate | cytosol | 1.14.11.1 | Bbox1 | -
Procollagen-lysine 1, 2-oxoglutarate 5-dioxygenase | 2-Oxoglutarate + O2 + Procollagen L-lysine -> CO2 + Procollagen 5-hydroxy-L-lysine + Succinate | cytosol | 1.14.11.4 | Plod2 or Plod1 | -
Procollagen galactosyltransferase | Procollagen 5-hydroxy-L-lysine + UDPgalactose -> Galactosylated erythro-5-hydroxy-L-lysine (part of procollagen) + UDP | cytosol | - | Colgalt1 or Colgalt2 | -
Trimethyllysine dioxygenase | 2-Oxoglutarate + O2 + N6,N6,N6-Trimethyl-L-lysine -> 3-Hydroxy-N6,N6,N6-trimethyl-L-lysine + CO2 + Succinate | cytosol | 1.14.11.8 | Tmlhe | -
Glycine hydroxymethyltransferase | 3-Hydroxy-N6,N6,N6-trimethyl-L-lysine + H+ -> 4-Trimethylammoniobutanal + Glycine | cytosol | 4.1.2.- | Shmt1 | -
4-trimethylaminobutyraldehyde dehydrogenase | 4-Trimethylammoniobutanal + H2O + NAD+ -> 4-Trimethylammoniobutanoate + 2 H+ + NADH | cytosol | 1.2.1.47 | Aldh9a1 | -
Glycine hydroxymethyltransferase, mitochondrial | 3-Hydroxy-N6,N6,N6-trimethyl-L-lysine + H+ -> 4-Trimethylammoniobutanal + Glycine | mitochondria | 4.1.2.- | Shmt2 | -
Hydroxylysine kinase | GTP + Erythro-5-hydroxy-L-lysine -> GDP + H+ + 5-Phosphonooxy-L-lysine | cytosol | 2.7.1.81 | Hykk | -
5-phosphonooxy-L-lysine phosphate-lyase | H2O + 5-Phosphonooxy-L-lysine -> L 2 Aminoadipate 6 semialdehyde + Ammonium + Phosphate | cytosol | 4.2.3.134 | - | -
Histone-lysine N-methyltransferase, nuclear | S-Adenosyl-L-methionine + Peptidyl-L-lysine -> Histone N6-methyl-L-lysine + S-Adenosyl-L-homocysteine | nucleus | - | Ehmt1 or Dot1l or Suv39h2 or Suv39h1 or Setd7 or Setdb2 or Setdb1 or Kmt2c or Kmt5a or Setd1a or Kmt2e or Ezh2 or Setd2 or Kmt2a or Ehmt2 | -
Histone-lysine N-methyltransferase, nuclear | Histone N6-methyl-L-lysine + S-Adenosyl-L-methionine -> Protein N6,N6-dimethyl-L-lysine + S-Adenosyl-L-homocysteine | nucleus | - | Ehmt1 or Dot1l or Suv39h2 or Suv39h1 or Setd7 or Setdb2 or Setdb1 or Kmt2c or Kmt5a or Setd1a or Kmt2e or Ezh2 or Setd2 or Kmt2a or Ehmt2 | -
Histone-lysine N-methyltransferase, nuclear | Protein N6,N6-dimethyl-L-lysine + S-Adenosyl-L-methionine -> Protein N6,N6,N6-trimethyl-L-lysine + S-Adenosyl-L-homocysteine | nucleus | 2.1.1.60 | Ehmt1 or Dot1l or Suv39h2 or Suv39h1 or Setd7 or Setdb2 or Setdb1 or Kmt2c or Kmt5a or Setd1a or Kmt2e or Ezh2 or Setd2 or Kmt2a or Ehmt2 | -
L-lysine oxidase, peroxisomal | H2O + L-Lysine + O2 -> 6-Amino-2-oxohexanoate + Hydrogen peroxide + Ammonium | peroxisome/glyoxysome | 1.4.3.14 | - | -
PPD2CSPp | 6-Amino-2-oxohexanoate -> Delta1-Piperideine-2-carboxylate + H2O | peroxisome/glyoxysome | - | - | -
Delta1-piperideine-2-carboxylate reductase, perixosomal | Delta1-Piperideine-2-carboxylate + H+ + NADH -> L-pipecolic acid; piperidine-2-carboxylic acid + NAD+ | peroxisome/glyoxysome | 1.5.1.1, 1.5.1.21 | - | -
L-pipecolate oxidase, peroxisomal | L-pipecolic acid; piperidine-2-carboxylic acid + O2 -> Hydrogen peroxide + H+ + 2,3,4,5-Tetrahydropyridine-2-carboxylate | peroxisome/glyoxysome | 1.5.3.7 | Pipox | -
Protein lysine peptidase (endoplasmic reticulum) | Protein N6,N6,N6-trimethyl-L-lysine + H2O -> Peptide sans lysine + N6,N6,N6-Trimethyl-L-lysine | endoplasmic reticulum | - | (Sec11c and Spcs2 and Spcs3) and (Spcs1 and Sec11a) | -
Saccharopine dehydrogenase (NADP, L-lysine forming), mitochondrial | 2-Oxoglutarate + H+ + L-Lysine + NADPH -> H2O + NADP+ + L Saccharopine | mitochondria | 1.5.1.8 | Aass | -
Saccharopine dehydrogenase (NAD, L-glutamate forming), mitochondrial | H2O + NADP+ + L Saccharopine -> L 2 Aminoadipate 6 semialdehyde + L-Glutamate + H+ + NADPH | mitochondria | 1.5.1.9, 1.5.1.10 | Aass | -

Genes: Slc25a21, Ogdh, Dlst, Dld, Ogdhl, Dhtkd1, Aldh7a1, LOC100771752, Bbox1, Shmt1, Shmt2, Hykk, Pipox, Ehmt1, Dot1l, Suv39h2, Suv39h1, Setd7, Setdb2, Setdb1, Kmt2c, Kmt5a, Setd1a, Kmt2e, Ezh2, Setd2, Kmt2a, Ehmt2, Colgalt1, Colgalt2, Plod2, Plod1, Sec11c, Spcs2, Spcs3, Spcs1, Sec11a, Aass, Aldh9a1, Tmlhe